Cnetplot of enriched pathways of DRPs identified through KEGG analysis
LC–MS-based quantitation of proteomic changes induced by Norcantharidin in MTB-Treated macrophages. Yi-Lin Wu, et al. Proteome Sci. 2024;22(NA). PMC11619108, F3

Cnetplot of enriched pathways of DRPs identified through KEGG analysis. The KEGG analysis revealed that the primary enriched pathways of DRPs included Fc gamma R-mediated phagocytosis, T cell receptor signaling pathway, and antigen processing and presentation

Text mining of the figure suggests these Homo sapiens genes: ARPC5L, CFL2, ARPC1B, CRK, SPHK1, ACTR3, ACTR3B, GSN, INPP5D, PRKCA, CFL1, ARPC3, PRKCE, ARF6, ARPC5, RAC2, LYN, ARPC4, MARCKS, ARPC2, ACTR2, NCK1, KRAS, CDC42, VAV3, PAK1, VAV1, RAF1, PIK3CD, RHOA, CBLB, PPP3CA, GSK3B, PAK3, ZAP70, PAK2, PPP2CA, PPP2R2D, PPP2R1A, FYN, NCK2, LCP2, PPP2R2C, HSPA1B, HSP90AA1, HSP90AB1, IFNG, PDIA3, HSPA4, HLA-DRB1, HLA-DRB4, NFYB, B2M, HSPA1A, PSME1, HLA-F, HLA-DRA, HSPA8, HLA-A, HSPA1L, HSPA5, HLA-DPB1, TAPBP, HSPA2, HLA-DQA2
